1,2-Diacyl-sn-glycerol ditetradec-7-enoyl (cpd15308) in ModelSEED biochemistry

formula C31H56O5, charge 0, mass 508.0

BiGG 12dgr141

Formed in:
- 1,2-Diacyl-sn-glycerol ditetradec-7-enoyl [outside] <=> 1,2-Diacyl-sn-glycerol ditetradec-7-enoyl [inside] (rxn07914)
- H2O + 1,2-ditetradec-7-enoyl-sn-glycerol 3-phosphate <=> Phosphate + H+ + 1,2-Diacyl-sn-glycerol ditetradec-7-enoyl (rxn09064, EC 3.1.3.4)
Consumed in:
- ATP + 1,2-Diacyl-sn-glycerol ditetradec-7-enoyl <=> ADP + 1,2-ditetradec-7-enoyl-sn-glycerol 3-phosphate (rxn08296, EC 2.7.1.107)